Pathway figure: Pathogenesis of Nonalcoholic Steatohepatitis
Paper: Pathogenesis of Nonalcoholic Steatohepatitis. Mariana Verdelho Machado, et al. Gastroenterology. ;150(8):1769-1777. PMC4887389, F3

Caption: A. The SHH ligand patched 1 constitutively represses SMO, allowing the sequential phosphorylation of Gli by protein kinase A (PKA), glycogen synthase kinase 3 beta (GSK3B), and casein kinase (CK). Phosphorylation of the Gli family zinc finger proteins marks them for ubiquitination and limited proteosomal degradation. N-terminal fragments of Gli proteins translocate to the nucleus where they repress transcription.B. Binding of SHH to patched 1 prevents its inhibition of SMO. This prevents phosphorylation and degradation of Gli proteins. Full-length Gli proteins translocate to the nucleus and promote transcription.
